Organism: Homo sapiens
Source: CORUM
Cell line: COS7 cells
Purification: anti tag coimmunoprecipitation
Reference: PMID 18203720

Subunits (4):
- SKP1 (S-phase kinase associated protein 1): S-phase kinase-associated protein 1
- CUL1 (cullin 1): Cullin-1
- RBX1 (ring-box 1): E3 ubiquitin-protein ligase RBX1
- FBXO44 (F-box protein 44): F-box only protein 44

Complex: Ubiquitin E3 ligase (CUL1, FBXO44, RBX1, SKP1)
A family of ubiquitin ligase subunits (FBXO2, FBXO6, FBXO17, FBXO27, and FBXO44) target glycoproteins through their attached glycans. Each family member has differing specificity for glycosylated substrates. In contrast to other family members, FBXO44 showed no significant binding to any of the 200 glycans tested.
Functions: ubiquitin-dependent protein catabolic process
